Pathway: L-leucine biosynthesis
Organism: Prochlorococcus marinus (strain NATL2A)

Class: Amino-acid biosynthesis

Sub-pathway: L-leucine from 3-methyl-2-oxobutanoate
Step 1 of 4: 2-isopropylmalate synthase, gene leuA (PMN2A_0686), UniProt Q46K01, EC 2.3.3.13
  3-methyl-2-oxobutanoate + acetyl-CoA + H2O = (2S)-2-isopropylmalate + CoA + H(+) [RHEA:21524]
  Cofactors: Mn(2+)
  Location: Cytoplasm
  Evidence for the pathway: by sequence model
Step 2 of 4: 3-isopropylmalate dehydratase large subunit, gene leuC (PMN2A_1622), UniProt Q46HB8, EC 4.2.1.33
  (2R,3S)-3-isopropylmalate = (2S)-2-isopropylmalate [RHEA:32287]
  Cofactors: [4Fe-4S] cluster
  Evidence for the pathway: by sequence model
Step 3 of 4: 3-isopropylmalate dehydrogenase, gene leuB (PMN2A_0194), UniProt Q46LE2, EC 1.1.1.85
  (2R,3S)-3-isopropylmalate + NAD(+) = 4-methyl-2-oxopentanoate + CO2 + NADH [RHEA:32271]
  Cofactors: Mg(2+), Mn(2+)
  Location: Cytoplasm
  Function: Catalyzes the oxidation of 3-carboxy-2-hydroxy-4-methylpentanoate (3-isopropylmalate) to 3-carboxy-4-methyl-2-oxopentanoate. The product decarboxylates to 4-methyl-2 oxopentanoate.
  Evidence for the pathway: by sequence model
